Reaction: ATP + PhoQ cytoplasmic domain <-> ADP + phosphorylated PhoQ cytoplasmic domain (SABIO-RK)

Escherichia coli: histidine kinase (EC 2.7.13.3), phoQ (P23837). Source: Repression of Escherichia coli PhoP-PhoQ signaling by acetate reveals a regulatory role for acetyl coenzyme A (PMID 12670981).
  - PhoQ cytoplasmic domain + ATP => ADP + phosphorylated PhoQ cytoplasmic domain; rate law Michaelis-Menten; recombinant; pH 8, 22 °C; Km(ATP) 5.5e-05 ± 1.4e-05 M, kcat 4.333e-05 ± 1.833e-05 s^-1, concentration(ATP) 1e-05 to 0.00018 M, kcat/Km(ATP) 0.7833 ± 0.3 M^-1 s^-1, concentration(unknown compound) 1e-06 M
  - PhoQ cytoplasmic domain + ATP => phosphorylated PhoQ cytoplasmic domain + ADP; inhibited by Acetyl-CoA; rate law Michaelis-Menten; recombinant; pH 8, 22 °C; Km(ATP) 5.2e-05 ± 4e-06 M, concentration(Acetyl-CoA) 0.00125 M, kcat 3e-05 ± 1.333e-05 s^-1, concentration(unknown compound) 1e-06 M, concentration(ATP) 1e-05 to 0.00018 M, kcat/Km(ATP) 0.5667 ± 0.25 M^-1 s^-1
  - ATP + PhoQ cytoplasmic domain => phosphorylated PhoQ cytoplasmic domain + ADP; inhibited by Acetyl-CoA; rate law Michaelis-Menten; recombinant; pH 8, 22 °C; kcat/Km(ATP) 0.2833 ± 0.003333 M^-1 s^-1, Km(ATP) 4.9e-05 ± 1.7e-05 M, concentration(ATP) 1e-05 to 0.00018 M, concentration(unknown compound) 1e-06 M, kcat 1.333e-05 ± 5e-06 s^-1, concentration(Acetyl-CoA) 0.00175 M
  - ATP + PhoQ cytoplasmic domain => phosphorylated PhoQ cytoplasmic domain + ADP; inhibited by Acetyl-CoA; rate law Michaelis-Menten; recombinant; pH 8, 22 °C; Km(ATP) 5.8e-05 ± 1.9e-05 M, concentration(ATP) 1e-05 to 0.00018 M, concentration(Acetyl-CoA) 0.0025 M, concentration(unknown compound) 1e-06 M, kcat/Km(ATP) 0.06667 ± 0.05 M^-1 s^-1, kcat 3.333e-06 ± 1.667e-06 s^-1